Regulator: SHOX (SHOX homeobox)
Organism: Homo sapiens
Source: CollecTRI2
Regulator class: DNA-binding transcription factor
Content: signed links from curated resources and from text mining of abstracts (ExTRI2); counts in brackets are statements of an increase or a decrease

Activated targets (3):
- ACAN (aggrecan): ExTRI2, TRRUST (3 up, 0 down); PMID 24421874, 27194967, 21262861, 24248941
- IHH (Indian hedgehog signaling molecule): ExTRI2; PMID 24248941
- NPPB (natriuretic peptide B): ExTRI2, TRRUST, SIGNOR (6 up, 1 down); PMID 17881654, 24421874, 22946287, 27194967, 22962429, 34122528

Repressed targets (2):
- FGFR3 (fibroblast growth factor receptor 3): ExTRI2, TRRUST (3 up, 1 down); PMID 21273290, 22946287, 27194967
- NKX2-5 (NK2 homeobox 5): ExTRI2; PMID 21454626

Targets with no sign in the literature, given a positive sign by the database's default rules (2):
- CCN2 (cellular communication network factor 2): ExTRI2; PMID 27194967, 25517026
- SHOX2 (SHOX homeobox 2): ExTRI2; PMID 24248941
